Automatic matches of the figure's words to Homo sapiens gene names (unchecked): MFSD2B, SPNS2, RHO

Caption: Overview of the S1P-S1P receptor signaling system. (A) De novo sphingolipid metabolism starts at the endoplasmic reticulum where serine palmitoyltransferase condensates serine and palmitoyl-CoA to produce ceramide. Ceramide, generated either from the de novo pathway or from degradation of complex sphingolipids such as sphingomyelin and glycosphingolipids, is deacylated by ceramidase to sphingosine, followed by phosphorylation by sphingosine kinase 1/2 to produce S1P. S1P is dephosphorylated to sphingosine by S1P phosphatase or by lipid phosphate phosphatases, or is irreversibly degraded to phosphoethanolamine and hexadecenal by S1P lyase. (B) S1P produced intracellularly is transported by specific transporters such as Mfsd2b [red blood cell (RBC) and platelet] and Spns2 (endothelial cells) and carried by albumin and HDL-associated specific S1P chaperone protein, ApoM. (C) S1P activates S1P receptors, S1P1-5, which transmit diverse intracellular signals depending on the coupled Gα subunits of heterotrimeric G protein and the expression pattern of each receptors in a given cell type. Modified from Obinata and Hla () with permission.
Paper: Sphingosine 1-phosphate and inflammation. Hideru Obinata, et al. Int Immunol. 2019 Sep;31(9):617-625. PMC6939830, F1
Pathway figure: S1P-S1P receptor signaling system
